URA-mediated EAE Mitigation by Directly Targeting Aryl Hydrocarbon Receptor
Urolithin A ameliorates experimental autoimmune encephalomyelitis by targeting aryl hydrocarbon receptor. Pei-Xin Shen, et al. EBioMedicine. 2021 Feb;64:103227. PMC7851346, Fig. 8

Model of URA-mediated EAE Mitigation by Directly Targeting Aryl Hydrocarbon Receptor. URA derived from berries or medical plants rich in ellagitannin and ellagic acid achieved molecular docking with AhR, and regulated AhR downstream genes in IL-17 Family Signaling Pathway and dendritic cells developmental lineage pathway, and ultimately inhibited inflammatory cell infiltration and demyelination in EAE mice.

Candidate Homo sapiens genes, from OCR of the figure and alias matching: JAK2, AHR, CSF2
